Curated chemical-gene interactions, Comparative Toxicogenomics Database
Organism: Rattus norvegicus

The compound results in decreased expression of mRNA:
- Got1, Got2, Gpt2 (PMID 34987138)
- Cldn1, Tjp1 (PMID 39096942)

The compound results in decreased activity of protein:
- Dgat1 (PMID 34987138)

The compound results in increased activity of protein:
- Gpt (PMID 29479035)

Interactions in context:
- [the compound co-treated with Corn Oil] results in decreased expression of CLDN1 mRNA (PMID 39096942)
- [the compound co-treated with Corn Oil] results in increased activity of GPT protein (PMID 39096942)
- [Corn Oil co-treated with the compound] results in increased activity of GPT protein (PMID 29479035)
- Dactinomycin inhibits the reaction [[Corn Oil co-treated with the compound] results in increased activity of GPT protein] (PMID 29479035)
- Glucose inhibits the reaction [the compound results in increased activity of GPT protein] (PMID 29479035)
- Orlistat inhibits the reaction [[Corn Oil co-treated with the compound] results in increased activity of GPT protein] (PMID 29479035)
- [the compound co-treated with Corn Oil] results in decreased expression of OCLN mRNA (PMID 39096942)
- [the compound co-treated with Corn Oil] results in decreased expression of TJP1 mRNA (PMID 39096942)

Effects on cell and tissue processes:
- the compound results in decreased cholesterol biosynthetic process, in Plasma (PMID 29479035)
- [Corn Oil co-treated with the compound] results in decreased intestinal epithelial structure maintenance, in Intestine, Small (PMID 39096942)
- [[Corn Oil co-treated with the compound] results in decreased intestinal epithelial structure maintenance] which results in increased transport of fluorescein isothiocyanate dextran, in Intestine, Small (PMID 39096942)
- [the compound co-treated with Corn Oil] results in increased L-alanine:2-oxoglutarate aminotransferase activity, in Plasma (PMID 34987138)
- sotrastaurin inhibits the reaction [[the compound co-treated with Corn Oil] results in increased L-alanine:2-oxoglutarate aminotransferase activity], in Plasma (PMID 34987138)
- [the compound co-treated with Corn Oil] results in increased L-aspartate:2-oxoglutarate aminotransferase activity, in Plasma (PMID 34987138)
- [Corn Oil co-treated with the compound] results in increased L-aspartate:2-oxoglutarate aminotransferase activity, in Plasma (PMID 29479035)
- the compound results in decreased phospholipid biosynthetic process, in Plasma (PMID 29479035)
- [the compound co-treated with Corn Oil] results in increased positive regulation of protein kinase C signaling, in Intestine, Small (PMID 34987138)
- the compound results in decreased triglyceride biosynthetic process, in Plasma (PMID 29479035)
- [the compound co-treated with Corn Oil] results in decreased triglyceride homeostasis, in Plasma (PMID 34987138)
- [[the compound co-treated with Corn Oil] results in decreased triglyceride homeostasis] which results in increased abundance of Triglycerides, in Plasma (PMID 34987138)
- [Corn Oil co-treated with the compound] results in increased xenobiotic transport, in Intestine, Small (PMID 39096942)
- [[Corn Oil co-treated with the compound] results in increased xenobiotic transport] which results in increased transport of fluorescein isothiocyanate dextran, in Intestine, Small (PMID 39096942)

Compound: (5'-(4-amino-7,7-dimethyl-2-trifluoromethyl-7H-pyrimido(4,5-b)(1,4)oxazin-6-yl)-2',3'-dihydrospiro(cyclohexane-1,1'-inden)-4-yl)acetic acid (MeSH C000603501)
